Pathway representation of canonical and Pyk2-mediated TLR9 signaling
Altered Toll-Like Receptor 9 Signaling in Mycobacterium avium subsp. paratuberculosis-Infected Bovine Monocytes Reveals Potential Therapeutic Targets. Ryan J. Arsenault, et al. Infect Immun. 2013 Jan;81(1):226-237. PMC3536146, F8

Pathway representation of canonical and Pyk2-mediated TLR9 signaling. Shown are signaling pathways based on known phosphorylation events of TLR9. A coloring scheme is used to illustrate phosphorylation events that were detected with the peptide array when analyzing lysates from bovine monocytes stimulated with CpG ODNs in the presence (B) and absence (A) of M. avium subsp. paratuberculosis infection. Differential levels of phosphorylation relative to the medium-treated control (P < 0.1) are presented as green for increased phosphorylation, red for decreased phosphorylation, and blue for insignificant phosphorylation or peptide not present on array.

Candidate Homo sapiens genes, from OCR of the figure and alias matching: TLR9, MYD88, IRAK2, SHE, FADD, TRAF6, TRAF3, TAB2, TBK1, JUN, IRF3
